Caption: Biosynthesis of Δ9-tetrahydrocannabinolic acid. This biosynthetic pathway features enzymes that likely possess species-specific enzymatic activity, namely the hexanoyl-CoA ligase, tetraketide synthase and olivetolic acid cyclase that are all required for the formation of the precursor molecule olivetolic acid. In the absence of olivetolic acid cyclase, 2-pyrones (α-pyrones) form as the major products. 2-Pyrones derived from both triketide and tetraketide intermediates occur upon lactonization of extended polyketide intermediates. For clarity, the 2-pyrone derived from a fully extended tetraketide intermediate is shown. Olivetolic acid is then geranylated by CsPT1 to form cannabigerolic acid. Cannabigerolic acid then undergoes cyclization catalyzed by THCA synthase to form Δ9-tetrahydrocannabinolic acid. The psychotropic activity of these compounds comes about upon heating of Δ9-tetrahydrocannabinolic acid, which undergoes decarboxylation to Δ9-tetrahydrocannabinol.
Paper: Harvesting the biosynthetic machineries that cultivate a variety of indispensable plant natural products. Christopher R Vickery, et al. Curr Opin Chem Biol. 2016 Apr;31:66-73. PMC5217535, F3
Pathway figure: Biosynthesis of Δ9-tetrahydrocannabinolic acid
